Ube2k: innate immunity interactions
Curated in InnateDB. Organism: Mus musculus.

Eed physically associates with Ube2k (physical association). coimmunoprecipitation, stem cell, embryo, PMID 24457600